tepoxalin
Mus musculus, Comparative Toxicogenomics Database, MeSH C073135

Interactions in context:
- tepoxalin inhibits the reaction [Lipopolysaccharides results in increased expression of ICAM1 mRNA] (PMID 8566054)
- tepoxalin inhibits the reaction [Lipopolysaccharides results in increased expression of ITGAM protein] (PMID 8566054)
- tepoxalin inhibits the reaction [Lipopolysaccharides results in increased expression of SELE mRNA] (PMID 8566054)
